Receptor: CATSPER3
Organism: Homo sapiens
Protein name: Cation channel sperm-associated protein 3

Ligands in cell-cell communication lists:
- Progesterone: listed by MetaLinksDB; metabolite activation
- Prostaglandin E1: listed by MetaLinksDB; metabolite activation
- Prostaglandin E2: listed by MetaLinksDB; metabolite activation
- Prostaglandin F1a: listed by MetaLinksDB; metabolite activation